Organism: Homo sapiens
Category: Metabolic

## Description
Magnesium acetate tetrahydrate is a drug that is not metabolized by the human body as determined by current research and biotransformer analysis. Magnesium acetate tetrahydrate passes through the liver and is then excreted from the body mainly through the kidney.

## Proteins
Solute carrier organic anion transporter family member 1B1 (SLCO1B1, Q9Y6L6)

## Compounds and other labels in the diagram
Liver; Magnesium

## References
PMID 29126136, PMID 10358072, PMID 10601278, PMID 10644574

Pathway: Magnesium acetate tetrahydrate Drug Metabolism (SMP0130537)